ModelSEED biochemistry: compounds

O-Demethylpuromycin (cpd01841): formula C21H28N7O5, charge 1, mass 458.0; SMILES CN(C)c1ncnc2c1ncn2[C@@H]1O[C@H](CO)[C@@H](NC(=O)[C@@H]([NH3+])Cc2ccc(O)cc2)[C@H]1O; InChIKey NVZJDPXVSWFFJJ-YXDKPKCJSA-O; synonyms 2-amino-N-[5-[(6-dimethylamino-9H-purin-9-yl)]-4-hydroxy-2- (hydroxymethyl)tetrahydrofuran-3-yl]-3-(4-hydroxyphenyl)- propanamid; 3'-deoxy-N,N-dimethyl-3'-(L-tyrosiniumamido)adenosine; O-demethylpuromycin cation; KEGG C02864; MetaCyc O-DEMETHYLPUROMYCIN; ChEBI 58037; reaction: S-Adenosyl-L-methionine + O-Demethylpuromycin <=> S-Adenosyl-homocysteine + H+ + Puromycin (rxn02595)
Ribose triphosphate (cpd01847): formula C5H9O14P3, charge -4, mass 387.0; SMILES O=P([O-])([O-])OP(=O)([O-])OP(=O)([O-])OC[C@H]1O[C@@H](O)[C@H](O)[C@@H]1O; InChIKey ZJJBHGDNOZLBIL-TXICZTDVSA-J; synonyms D-Ribose 5-triphosphate; KEGG C02884; MetaCyc RIBOSE-TRIPHOSPHATE
S-Hexyl-glutathione (cpd01848): formula C16H28N3O6S, charge -1, mass 390.0; SMILES CCCCCCSC[C@H](NC(=O)CC[C@H]([NH3+])C(=O)[O-])C(=O)NCC(=O)[O-]; InChIKey HXJDWCWJDCOHDG-RYUDHWBXSA-M; synonyms S-hexylglutathione; S-Hexyl-L-glutathione; S-hexyl glutathione; KEGG C02886; MetaCyc CPD0-1455
Unsaturated alcohol (cpd01853): formula C6H12O, charge 0, mass 100.0; SMILES C/C=C(\CC)CO; InChIKey ACIAHEMYLLBZOI-ZZXKWVIFSA-N; KEGG C02893
p-Menthane-3,8-diol (cpd01857): formula C10H20O2, charge 0, mass 172.0; SMILES C[C@@H]1CC[C@@H](C(C)(C)O)[C@H](O)C1; InChIKey LMXFTMYMHGYJEI-IWSPIJDZSA-N; synonyms (-)-3,8-p-Menthanediol; (1R,3R,4R)-p-menthane-3,8-diol; (1R,2R,5R)-2-(1-hydroxy-1-methylethyl)-5-methylcyclohexanol; (1R,2R,5R)-2-(2-hydroxypropan-2-yl)-5-methylcyclohexan-1-ol; (1R,3R,4R)-2-hydroxy-alpha,alpha,4-trimethylcyclohexanemethanol; 1,4-menthane-3,8-diol; 1beta,3beta,4alpha--p-menthane-3,8-diol; 1beta,3beta,4alpha-para-menthane-3,8-diol; KEGG C02904; MetaCyc PARA-MENTHANE-38-DIOL; ChEBI 16053; reaction: NADPH + O2 + H+ + L-Menthol => H2O + NADP + p-Menthane-3,8-diol (rxn01567)
(R)-Hydroxyglutarate (cpd01860): formula C5H6O5, charge -2, mass 146.0
(S)-2-O-Sulfolactate (cpd01862): formula C3H4O6S, charge -2, mass 168.0; SMILES C[C@H](OS(=O)(=O)[O-])C(=O)[O-]; InChIKey CSRZVBCXQYEYKY-REOHCLBHSA-L; synonyms (2S)-2-(sulfooxy)propanoate; (2S)-2-(sulfooxy)propanoic acid; (S)-2-(sulfonatooxy)propanoate; (S)-2-O-sulfonatolactate; KEGG C02914; MetaCyc CPD-542; reaction: H2O + (S)-2-O-Sulfolactate => Sulfate + H+ + L-Lactate (rxn01055)
1-Sinapoyl-D-glucose (cpd01867): formula C17H21O10, charge -1, mass 385.0; SMILES COc1cc(/C=C/C(=O)[O-])cc(OC)c1O[C@@H]1O[C@H](CO)[C@@H](O)[C@H](O)[C@H]1O; InChIKey KKLWTTVTWMTNBP-KYXYLJOWSA-M; synonyms (2E)-3-[4-(beta-D-glucopyranosyloxy)-3,5-dimethoxyphenyl]acrylate; 4-O-(beta-D-glucopyranosyl)-(2E)-sinapate; 4-O-(beta-D-glucosyl)-(2E)-sinapate; 4-O-(beta-D-glucosyl)-trans-sinapate; 4-O-beta-D-Glucosyl-sinapate; O(4)-(beta-D-glucosyl)-(2E)-sinapate; KEGG C02919; MetaCyc 1-SINAPOYL-D-GLUCOSE; ChEBI 141763; reaction: UDP-glucose + Sinapate => UDP + H+ + 1-Sinapoyl-D-glucose (rxn39908)
2'-Hydroxyisoflavone (cpd01869): formula C15H10O3, charge 0, mass 238.0; SMILES O=c1c(-c2ccccc2O)coc2ccccc12; InChIKey SZYDLZMCCKYZBP-UHFFFAOYSA-N; KEGG C02921; reaction: NADPH + O2 + H+ + Isoflavone => H2O + NADP + 2'-Hydroxyisoflavone (rxn05099)
Dimercaprol (cpd01872): formula C3H8OS2, charge 0, mass 124.0; SMILES OCC(S)CS; InChIKey WQABCVAJNWAXTE-UHFFFAOYSA-N; synonyms 1,2-dithioglycerol; 2,3-Dimercapto-1-propanol; 2,3-Mercaptopropanol; 2,3-bis(sulfanyl)propan-1-ol; 2,3-dimercaptopropan-1-ol; 2,3-dimercaptopropanol; 2,3-disulfanylpropan-1-ol; 2,3-dithiopropanol; KEGG C02924; MetaCyc 23-DIMERCAPTOPROPAN-1-OL
2-Dehydro-D-xylonate (cpd01875): formula C5H7O6, charge -1, mass 163.0; SMILES O=C([O-])C(=O)[C@@H](O)[C@H](O)CO; InChIKey NKOHBIIOWAKHMF-GBXIJSLDSA-M; KEGG C02928
3-Oxo-hydroxysteroid (cpd01885): formula C21H30O4, charge 0, mass 346.0; SMILES C[C@]12CCC(=O)C=C1CC[C@@H]1[C@@H]2C(O)C[C@]2(C)C(C(=O)CO)CC[C@@H]12; InChIKey OMFXVFTZEKFJBZ-ZSAGEMKLSA-N; KEGG C02942
3beta-Hydroxysteroid (cpd01888): formula C19H32O, charge 0, mass 276.0; SMILES CC12CCCC1C1CCC3C[C@@H](O)CCC3(C)C1CC2; InChIKey DJTOLSNIKJIDFF-WUPSSNNBSA-N; KEGG C02945
Propioin (cpd01891): formula C6H12O2, charge 0, mass 116.0; SMILES CCC(=O)C(O)CC; InChIKey SKCYVGUCBRYGTE-UHFFFAOYSA-N; synonyms 4-Hydroxy-3-hexanone; 4-Hydroxyhexan-3-one; 4-hydroxyhexan-3-one; KEGG C02948; MetaCyc CPD-1132; ChEBI 18351; reaction: 2 Propanal <=> Propioin (rxn00030)
7beta-Hydroxysteroid (cpd01897): formula C19H32O, charge 0, mass 276.0; SMILES CC12CCCC1C1C(CC2)C2(C)CCCCC2C[C@@H]1O; InChIKey GUCUXPJTVXMEKL-JHBQCQMPSA-N; KEGG C02956; reaction: NADP + 7beta-Hydroxysteroid <=> NADPH + H+ + 7-Oxosteroid (rxn02665)
8-Oxodeoxycoformycin (cpd01898): formula C11H14N4O4, charge 0, mass 267.0; SMILES O=C1C[NH+]=C[N-]c2c1ncn2[C@H]1C[C@H](O)[C@@H](CO)O1; InChIKey XOUAPSRFIWMDSO-NBEYISGCSA-N; KEGG C02957
Cytarabine (cpd01900): formula C9H13N3O5, charge 0, mass 243.0; SMILES Nc1ccn([C@@H]2O[C@H](CO)[C@@H](O)[C@@H]2O)c(=O)n1; InChIKey UHDGCWIWMRVCDJ-CCXZUQQUSA-N; synonyms 1-beta-D-arabinofuranosylcytosine; 4-amino-1-beta-D-arabinofuranosyl-2(1H)-pyrimidinone; Ara-C; Cytosine arabinoside; Cytosine-1-beta-D-arabinofuranoside; arabinofuranosyl cytidine; cytosine-1-beta-D-arabinofuranoside; KEGG C02961; MetaCyc CPD-15099
Hydroxyanthraquinone (cpd01909): formula C14H8O3, charge 0, mass 224.0; SMILES O=C1c2ccccc2C(=O)c2c(O)cccc21; InChIKey BTLXPCBPYBNQNR-UHFFFAOYSA-N; synonyms 1-Hydroxyanthraquinone; 1-hydroxyanthraquinone; KEGG C02980; MetaCyc CPD-3301; reaction: UDP-glucose + Hydroxyanthraquinone => UDP + H+ + Glucosyloxyanthraquinone (rxn02874)
L-Glutaminyl-peptide (cpd01913): formula C9H14N4O5R2, charge 0, mass 202.0; KEGG C02986; reaction: L-Glutaminyl-peptide <=> NH3 + 5-Oxoprolyl-peptide (rxn02849)
Meclofenamate sodium (cpd01920): formula C14H10Cl2NNaO2, charge 0, mass 23.0; SMILES Cc1ccc(Cl)c(Nc2ccccc2C(=O)[O-])c1Cl.[Na+]; InChIKey OGPIIGMUPMPMNT-UHFFFAOYSA-M; synonyms Meclofenamic acid sodium salt; KEGG C02996
N-Acetyl-L-histidine (cpd01921): formula C8H10N3O3-, charge -1, mass 196.0; SMILES CC(=O)NC(Cc1c[nH]cn1)C(=O)[O-]; InChIKey KBOJOGQFRVVWBH-UHFFFAOYSA-N; synonyms L-Histidine, N-acetyl-; N-Acetylhistidine; N-alpha-L-histidine; N2-Acetylhistidine; KEGG C02997; MetaCyc CPD0-2016; reaction: Acetyl-CoA + L-Histidine <=> CoA + H+ + N-Acetyl-L-histidine (rxn00861)
N-Benzoyl-D-arginine (cpd01924): formula C13H18N4O3, charge 0, mass 278.0; SMILES NC(=[NH2+])NCCC[C@@H](NC(=O)c1ccccc1)C(=O)[O-]; InChIKey RSYYQCDERUOEFI-SNVBAGLBSA-N; synonyms (2R)-5-{[amino(iminio)methyl]amino}-2-(benzoylamino)pentanoate; N(2)-benzoyl-D-arginine; N(2)-benzoyl-D-arginine zwitterion; N(alpha)-benzoyl-D-arginine zwitterion; benzoyl-L-arginine; KEGG C03001; MetaCyc BENZOYL-L-ARGININE; ChEBI 57908; reaction: H2O + Bz-Arg-p-nitroanilide <=> H+ + p-Nitroaniline + N-Benzoyl-D-arginine (rxn02876)
N-Caffeoylputrescine (cpd01925): formula C13H19N2O3, charge 1, mass 251.0; SMILES [NH3+]CCCCNC(=O)/C=C/c1ccc(O)c(O)c1; InChIKey KTZNZCYTXQYEHT-GQCTYLIASA-O; synonyms 4-{[(2E)-3-(3,4-dihydroxyphenyl)prop-2-enoyl]amino}butan-1-aminium; N-caffeoylputrescinium cation; KEGG C03002; MetaCyc CPD-411; ChEBI 58138; reaction: Putrescine + Caffeoyl-CoA <=> CoA + H+ + N-Caffeoylputrescine (rxn01428)
N-Propionylimidazole (cpd01929): formula C6H8N2O, charge 0, mass 124.0; SMILES CCC(=O)n1ccnc1; InChIKey GDBUORNHWAZSNU-UHFFFAOYSA-N; synonyms 1-(1-Oxopropyl)-1H-imidazole; N-Propanoylimidazole; KEGG C03007
N3'-Acetylgentamicin (cpd01930): formula C19H38N4O11, charge 2, mass 499.0; SMILES CC(=O)N[C@H]1[C@H](O)[C@H](O[C@@H]2[C@@H](O)[C@H](O[C@H]3O[C@H](CO)[C@@H](O)[C@H](O)[C@H]3N)[C@@H]([NH3+])C[C@H]2[NH3+])OC[C@@H]1O; InChIKey KEIJCRBIDGPDMU-VSTVETRJSA-P; KEGG C03009
N3'-Acetyltobramycin (cpd01931): formula C20H43N5O10, charge 4, mass 513.0; SMILES CC(=O)NC1C(O)C(CO)OC(OC2C([NH3+])CC([NH3+])C(OC3OC(C[NH3+])C(O)CC3[NH3+])C2O)C1O; InChIKey WHRNNCGBVLLCHM-UHFFFAOYSA-R; KEGG C03010
O-Propionylcarnitine (cpd01934): formula C10H19NO4, charge 0, mass 217.0; SMILES CCC(=O)OC(CC(=O)[O-])C[N+](C)(C)C; InChIKey UFAHZIUFPNSHSL-UHFFFAOYSA-N; synonyms 3-(propionyloxy)-4-(trimethylammonio)butanoate; O-propanoylcarnitine; O-Propanoylcarnitine; propanoyl DL-carnitine; propionyl carnitine; propionylcarnitine; KEGG C03017; MetaCyc CPD-25633; BiGG pcrn
Phorbol 13-butanoate (cpd01935): formula C24H34O7, charge 0, mass 434.0; SMILES CCCC(=O)O[C@@]12[C@H](O)[C@@H](C)[C@@]3(O)[C@@H](C=C(CO)C[C@]4(O)C(=O)C(C)=C[C@@H]34)[C@@H]1C2(C)C; InChIKey FZXHDWWEDNRATG-JUDMOCROSA-N; synonyms (1aR,1bS,4aR,7aS,7bS,8R,9R,9aS)-4a,7b,9-trihydroxy-3-(hydroxymethyl)-1,1,6,8-tetramethyl-5-oxo-1,1a,1b,4,4a,5,7a,7b,8,9-decahydro-9aH-cyclopropa[3,4]benzo[1,2-e]azulen-9a-yl butyrate; KEGG C03019; MetaCyc PHORBOL-13-BUTANOATE; ChEBI 17727; reaction: H2O + Phorbol-12,13-dibutyrate => H+ + Butyrate + Phorbol 13-butanoate (rxn02879)
(+)-trans-Piperitenol (cpd01944): formula C10H18O, charge 0, mass 154.0; SMILES CC1=C[C@H](O)[C@@H](C(C)C)CC1; InChIKey HPOHAUWWDDPHRS-ZJUUUORDSA-N; KEGG C03039
(S)-2-Hydroxystearate (cpd01948): formula C18H35O3, charge -1, mass 299.0; SMILES CCCCCCCCCCCCCCCC[C@H](O)C(=O)[O-]; InChIKey KIHBGTRZFAVZRV-KRWDZBQOSA-M; synonyms (2S)-2-hydroxyoctadecanoate; (S)-2-hydroxyoctadecanoate; (S)-2-hydroxyoctadecanoate anion; (S)-2-hydroxyoctadecanoic acid anion; (S)-2-hydroxystearate anion; KEGG C03045; MetaCyc S-2-HYDROXYSTEARATE; ChEBI 58386; reaction: NAD + (S)-2-Hydroxystearate <=> NADH + H+ + 2-Oxostearate (rxn02164)
1,4-Diguanidinobutane (cpd01950): formula C6H18N6, charge 2, mass 174.0; SMILES NC(=[NH2+])NCCCC[NH+]=C(N)N; InChIKey HGMDNMBBCKDWTQ-UHFFFAOYSA-P; synonyms (butane-1,4-diyldiimino)bis(aminomethaniminium); 1,4-diguanidiniumylbutane dication; 1,4-diguanidiniumylbutane(2+); Arcaine; KEGG C03047; MetaCyc CPD-595; ChEBI 57848; reaction: H2O + 1,4-Diguanidinobutane => Urea + Agmatine (rxn01031)
16beta-Hydroxysteroid (cpd01952): formula C19H32O2, charge 0, mass 292.0; SMILES CC12CCC3C(CCC4CC(O)CCC43C)C1C[C@H](O)C2; InChIKey KVUXYQHEESDGIJ-AQJURQQMSA-N; synonyms 16-beta-hydroxysteroid; KEGG C03050; MetaCyc 16-BETA-HYDROXYSTEROID; reaction: 16alpha-Hydroxysteroid <=> 16beta-Hydroxysteroid (rxn02309)
17beta-Hydroxysteroid (cpd01953): formula C19H32O2, charge 0, mass 292.0; SMILES CC12CCC(O)CC1CCC1C2CCC2(C)C1CC[C@@H]2O; InChIKey CBMYJHIOYJEBSB-SQTCYDLRSA-N; KEGG C03051
2-Hydroxymethylserine (cpd01958): formula C4H9NO4, charge 0, mass 135.0; SMILES [NH3+]C(CO)(CO)C(=O)[O-]; InChIKey ZRPDXDBGEYHEBJ-UHFFFAOYSA-N; synonyms (hydroxymethyl)serine; OH-CH3-ser; OH-CH3-serine; alpha-(hydroxymethyl)serine; hydroxymethylserine; KEGG C03059; MetaCyc OH-CH3-SER
2-O-Caffeoylglucarate (cpd01959): formula C15H14O11, charge -2, mass 370.0; SMILES O=C(/C=C/c1ccc(O)c(O)c1)O[C@@H](C(=O)[O-])[C@@H](O)[C@H](O)[C@H](O)C(=O)[O-]; InChIKey OMIXKOJEIRRAJW-CDEBNWADSA-L; synonyms 2-O-[3-(3,4-dihydroxyphenyl)prop-2-enoyl]-D-glucarate; 2-O-caffeoylglucarate dianion; KEGG C03062; MetaCyc 2-O-CAFFEOYLGLUCARATE; ChEBI 58157; reaction: Glucarate + Chlorogenate <=> Quinate + 2-O-Caffeoylglucarate (rxn02150)
3-Guanidinopropanoate (cpd01962): formula C4H9N3O2, charge 0, mass 131.0; SMILES NC(=[NH2+])NCCC(=O)[O-]; InChIKey KMXXSJLYVJEBHI-UHFFFAOYSA-N; synonyms 3-guanidinopropionate; 3-{[amino(iminio)methyl]amino}propanoate; Guanidinopropionic acid; KEGG C03065; MetaCyc CPD-594; ChEBI 57593; reaction: H2O + 3-Guanidinopropanoate => Urea + beta-Alanine (rxn00662)
3-Hydroxyhexobarbital (cpd01965): formula C12H16N2O4, charge 0, mass 252.0; SMILES CN1C(=O)N(O)C(=O)C(C)(C2=CCCCC2)C1=O; InChIKey CQIGOIONTHSZEA-UHFFFAOYSA-N; KEGG C03068
4'-O-Methylisoflavone (cpd01970): formula C16H12O3, charge 0, mass 252.0; SMILES COc1ccc(-c2coc3ccccc3c2=O)cc1; InChIKey RIKPNWPEMPODJD-UHFFFAOYSA-N; synonyms a 4'-O-methylisoflavone; KEGG C03074; reaction: S-Adenosyl-L-methionine + Isoflavone => S-Adenosyl-homocysteine + 4'-O-Methylisoflavone (rxn05075)